8-Oxoguanine (cpd21388) in ModelSEED biochemistry

formula C5H5N5O2, charge 0, mass 167.0; SMILES Nc1nc2[nH]c(=O)[nH]c2c(=O)[nH]1; InChIKey CLGFIVUFZRGQRP-UHFFFAOYSA-N

Synonyms: 2-amino-7,9-dihydro-1H-purine-6,8-dione; 7,8-dihydro-8-oxoguanine; 8-Hydroxyguanine

KEGG C20155; MetaCyc CPD-12427; ChEBI 52617

Formed in:
- H2O + DNA-With-GO <=> 8-Oxoguanine + DNA-containing-a-Apyrimidinic-Sites (rxn45927)
- H2O + DNA-With-GO <=> 2 H+ + 8-Oxoguanine + 5-Phospho-terminated-DNAs + 4-keto-2-pentenal + 3-Prime-Phosphate-Terminated-DNAs (rxn59861)
Consumed in:
- H2O + H+ + 8-Oxoguanine => NH3 + Urate (rxn16715, EC 3.5.4.32)